Hypothetic model of seasonal photoperiodism transcriptomic regulation in the pea aphid's head
Transcriptomic and proteomic analyses of seasonal photoperiodism in the pea aphid. G Le Trionnaire, et al. BMC Genomics. 2009;10:456-456. PMC2763885, F4

Hypothetic model of seasonal photoperiodism transcriptomic regulation in the pea aphid's head. This scheme corresponds to the head of the sexuparae submitted to photoperiod shortening and transmitting the signal to its embryos, the future sexuals. The photoperiod is sensed by still unknown photoreceptors located either in the brain (left side of the diagram) or in the compound eyes (right side). Perception is followed by a series of nervous signalling through different pathways such as Rho, Wunen or Dunc. In parallel, modification of the cuticle structure might lead to a higher concentration in dopamine in the brain that acts as a neurotransmitter. Nervous signalisation is relayed by endocrine regulation through the juvenile hormone signalling: the insulin pathway could be a regulator of the JH signalling pathway. SN: short night, LN: long night, cc: corpora cardiaca, ca: corpora allata.
